Text mining of the figure suggests these Homo sapiens genes: ABCA1, SP1, GC

Caption: A model describing the mechanisms of quercetin-induced cholesterol efflux in macrophages. Quercetin elicits the TAK1-MKK3/6 signaling cascade to activate p38. Activated p38 subsequently increases the binding of Sp1 and LXRα to the ABCA1 promoter, which in turn enhances the expression of ABCA1 as well as cholesterol efflux from macrophages.
Paper: Quercetin enhances ABCA1 expression and cholesterol efflux through a p38-dependent pathway in macrophages. Yu-Cheng Chang, et al. J Lipid Res. 2012 Sep;53(9):1840-1850. PMC3413225, F7
Pathway figure: Model describing the mechanisms of quercetin-induced cholesterol efflux in macrophages
